Complex: MTNR1B-PPM1G complex
Species: Homo sapiens
Database: CORUM
Functions: G protein-coupled receptor signaling pathway
Cell line: HEK 293 cells
Purification: tandem affinity purification
Reference: PMID 17215244

Subunits (2):
- MTNR1B (melatonin receptor 1B): Melatonin receptor type 1B
- PPM1G (protein phosphatase, Mg2+/Mn2+ dependent 1G): Protein phosphatase 1G
